Caption: Biological mechanisms underlying successful ICI rechallenge in HCC. (1) Mechanism of targeted therapy combined with anti-PD-L1: induction of ICD – lenvatinib induces ICD in HCC cells, releasing DAMPs and a greater variety of tumor antigens. This enhances antigen presentation by APCs to T cells, boosting T-cell immunity against HCC cells. Remodeling of TME: lenvatinib, apatinib, or regorafenib remodels the abnormal tumor vasculature into a structure resembling non-tumor tissue. This vascular normalization increases immune cell infiltration, facilitating the ICI-mediated antitumor immunity. Upregulation of PD-L1 expression: sorafenib induces a hypoxic condition in HCC, activating the HIF-1α pathway in HCC cells, which upregulates PD-L1 expression, providing targets for anti-PD-L1 therapy. Lenvatinib also upregulates PD-L1 expression through the MCT1/NF-κB/COX-2 pathway in HCC cells. Cisplatin promotes PD-L1 expression by activating the HGF/c-Met pathway in HCC cells. (2) Switching treatment between anti-PD-1 and anti-PD-L1: anti-PD-L1 treatment upregulates the expression of PD-L2, leading to resistance to anti-PD-L1 therapy. Switching to anti-PD-1 blocks the interaction between PD-1 on T cells and PD-L2 on tumor cells and APCs, reactivating T cells in certain tumors. Similarly, anti-PD-1 can upregulate the expression of B7-1 on T cells, leading to resistance to anti-PD-1 therapy. Switching to anti-PD-L1 blocks the interaction between B7-1 on T cells and PD-L1 on tumor cells or APCs, relieving T-cell inhibition. (3) Dual immunotherapy mechanism: the expression of CTLA-4 on T cells may be upregulated in tumors resistant to PD-1/PD-L1 inhibitors. Anti-CTLA-4 treatment blocks the interaction between CTLA-4 on CD8+ T cells and B7 molecules on APCs, enhancing tumor-reactive CD8+ T-cell immunity. Anti-CTLA-4 also blocks the interaction between CTLA-4 on Tregs and B7 molecules on APCs, reducing the inhibitory activity of Tregs. Additionally, anti-CTLA-4 treatment ameliorates TME immunosuppression by eliminating CTLA-4-positive Tregs via ADCC. ADCC, antibody-dependent cell-mediated cytotoxicity; APCs, antigen-presenting cells; c-Met, cellular-mesenchymal epithelial transition factor; COX-2, cyclooxygenase-2; CTLA-4, cytotoxic T lymphocyte-associated protein 4; DAMPs, damage-associated molecular patterns; HCC, hepatocellular carcinoma; HIF-1α, hypoxia inducible factor 1 subunit alpha; HGF, hepatocyte growth factor; ICD, immunogenic cell death; ICI, immune checkpoint inhibitor; MCT1, monocarboxylate transporter 1; NF-κB, nuclear factor kappa B; PD-1, programmed cell death 1; PD-L1, programmed cell death-ligand 1; PD-L2, programmed cell death-ligand 2; TME, tumor microenvironment; Tregs, regulatory T cells
Paper: Rechallenge with Immune Checkpoint Inhibitors in Patients with Hepatocellular Carcinoma: A Narrative Review. Jin Li, et al. Liver Cancer. 2025 Oct 31;NA(NA). PMC12707946, F4
Pathway figure: Biological mechanisms underlying successful ICI rechallenge in HCC
